GRM5
Organism: Homo sapiens
Protein name: Metabotropic glutamate receptor 5

Ligands in cell-cell communication lists:
1. EFNB2 (Ephrin-B2): listed by Baccin 2019 (via LIANA), CellTalkDB, Cellinker (via LIANA), ConnectomeDB2025, EMBRACE (via LIANA), LIANA consensus, LRdb, NicheNet v2, OmniPath ligrecextra, Ramilowski 2015, connectomeDB2020, iTALK; plasma membrane ligand; inferred from the human pair; literature supported; PMID 15745950
2. CALM1 (Calmodulin-1): listed by CellTalkDB, LIANA consensus, LRdb, OmniPath ligrecextra, iTALK; PMID 18715999, 11953448
3. CALM3 (Calmodulin-3): listed by CellTalkDB, LIANA consensus, LRdb, OmniPath ligrecextra, iTALK; PMID 21508217, 11953448
4. CALM2 (Calmodulin-2): listed by CellTalkDB, LRdb, OmniPath ligrecextra, iTALK; PMID 9242710, 11953448
5. L-Glutamic acid: listed by MEBOCOST, MetaLinksDB; metabolite receptor; metabolite activation; metabolite binding; score 991; PMID 33053940, 30695556
6. AGT (Angiotensinogen): listed by NicheNet v1; predicted
7. AVP (Vasopressin-neurophysin 2-copeptin): listed by NicheNet v1; predicted
8. CCK (Cholecystokinin): listed by NicheNet v1; predicted
9. Cocaine: listed by MetaLinksDB; metabolite inhibition; score 971
10. EDN1 (Endothelin-1): listed by NicheNet v1; predicted
11. EDN2 (Endothelin-2): listed by NicheNet v1; predicted
12. EDN3 (Endothelin-3): listed by NicheNet v1; predicted
13. F2 (Prothrombin): listed by NicheNet v1; predicted
14. FCTD: listed by Pavlicev 2017
15. FLNA (Filamin-A): listed by Cellinker (via LIANA)
16. GAST (Gastrin): listed by NicheNet v1; predicted
17. GCG (Pro-glucagon): listed by NicheNet v1; predicted
18. GHRL (Appetite-regulating hormone): listed by NicheNet v1; predicted
19. GLS (Glutaminase kidney isoform, mitochondrial): listed by Pavlicev 2017
20. GLS+SLC17A6: listed by OmniPath ligrecextra; PMID 24155668, 14612154
21. GLS+SLC17A7: listed by OmniPath ligrecextra; PMID 24155668, 14612154
22. GLS+SLC17A8: listed by OmniPath ligrecextra; PMID 24155668, 14612154
23. GLS+SLC1A1: listed by OmniPath ligrecextra; PMID 24155668, 14612154
24. GLS+SLC1A2: listed by OmniPath ligrecextra; PMID 24155668, 14612154
25. GLS+SLC1A3: listed by OmniPath ligrecextra; PMID 24155668, 14612154
26. GLS+SLC1A6: listed by OmniPath ligrecextra; PMID 24155668, 14612154
27. GLS+SLC1A7: listed by OmniPath ligrecextra; PMID 24155668, 14612154
28. GLS2 (Glutaminase liver isoform, mitochondrial): listed by Pavlicev 2017
29. GLS2+SLC17A6: listed by OmniPath ligrecextra; PMID 24155668, 14612154
30. GLS2+SLC17A7: listed by OmniPath ligrecextra; PMID 24155668, 14612154
31. GLS2+SLC17A8: listed by OmniPath ligrecextra; PMID 24155668, 14612154
32. GLS2+SLC1A1: listed by OmniPath ligrecextra; PMID 24155668, 14612154
33. GLS2+SLC1A2: listed by OmniPath ligrecextra; PMID 24155668, 14612154
34. GLS2+SLC1A3: listed by OmniPath ligrecextra; PMID 24155668, 14612154
35. GLS2+SLC1A6: listed by OmniPath ligrecextra; PMID 24155668, 14612154
36. GLS2+SLC1A7: listed by OmniPath ligrecextra; PMID 24155668, 14612154
37. GLUD1 (Glutamate dehydrogenase 1, mitochondrial): listed by Pavlicev 2017
38. GLUD2 (Glutamate dehydrogenase 2, mitochondrial): listed by Pavlicev 2017
39. GNRH1 (Progonadoliberin-1): listed by NicheNet v1; predicted
40. GRP (Gastrin-releasing peptide): listed by NicheNet v1; predicted
41. Glu (made or released through GLS+SLC17A6+SLC17A7+SLC17A8): listed by NeuronChatDB; Neurotransmitter
42. Glutamate (made or released through SLC17A6+GLS): listed by CellPhoneDB v5; Signaling by Glutamate; ligand-receptor
43. Glutamate (made or released through SLC17A6+GLS2): listed by CellPhoneDB v5; Signaling by Glutamate; ligand-receptor
44. Glutamate (made or released through SLC17A7+GLS): listed by CellPhoneDB v5; Signaling by Glutamate; ligand-receptor
45. Glutamate (made or released through SLC17A7+GLS2): listed by CellPhoneDB v5; Signaling by Glutamate; ligand-receptor
46. Glutamate (made or released through SLC17A8+GLS): listed by CellPhoneDB v5; Signaling by Glutamate; ligand-receptor
47. Glutamate (made or released through SLC17A8+GLS2): listed by CellPhoneDB v5; Signaling by Glutamate; ligand-receptor
48. Glutamate (made or released through SLC1A1+GLS): listed by CellPhoneDB v5; Signaling by Glutamate; ligand-receptor
49. Glutamate (made or released through SLC1A1+GLS2): listed by CellPhoneDB v5; Signaling by Glutamate; ligand-receptor
50. Glutamate (made or released through SLC1A2+GLS): listed by CellPhoneDB v5; Signaling by Glutamate; ligand-receptor
51. Glutamate (made or released through SLC1A2+GLS2): listed by CellPhoneDB v5; Signaling by Glutamate; ligand-receptor
52. Glutamate (made or released through SLC1A3+GLS): listed by CellPhoneDB v5; Signaling by Glutamate; ligand-receptor
53. Glutamate (made or released through SLC1A3+GLS2): listed by CellPhoneDB v5; Signaling by Glutamate; ligand-receptor
54. Glutamate (made or released through SLC1A6+GLS): listed by CellPhoneDB v5; Signaling by Glutamate; ligand-receptor
55. Glutamate (made or released through SLC1A6+GLS2): listed by CellPhoneDB v5; Signaling by Glutamate; ligand-receptor
56. Glutamate (made or released through SLC1A7+GLS): listed by CellPhoneDB v5; Signaling by Glutamate; ligand-receptor
57. Glutamate (made or released through SLC1A7+GLS2): listed by CellPhoneDB v5; Signaling by Glutamate; ligand-receptor
58. HCRT (Hypocretin neuropeptide precursor): listed by NicheNet v1; predicted
59. L-Arginine: listed by MetaLinksDB; metabolite activation; score 923
60. L-Aspartic acid: listed by MetaLinksDB; metabolite activation; score 800
61. L-trans-alpha-Amino-2-carboxycyclopropaneacetic acid: listed by MetaLinksDB; metabolite binding; score 817; score 888
62. NMB (Neuromedin-B): listed by NicheNet v1; predicted
63. NPFF (Pro-FMRFamide-related neuropeptide FF): listed by NicheNet v1; predicted
64. NTS (Neurotensin/neuromedin N): listed by NicheNet v1; predicted
65. OXT (Oxytocin-neurophysin 1 proprotein): listed by NicheNet v1; predicted
66. PMCH (Pro-MCH): listed by NicheNet v1; predicted
67. PROK1 (Prokineticin-1): listed by NicheNet v1; predicted
68. QRFP (Orexigenic neuropeptide QRFP): listed by NicheNet v1; predicted
69. SAA1 (Serum amyloid A-1 protein): listed by NicheNet v1; predicted
70. SLC17A6+GLS: listed by CellChatDB v2; Glutamate signalling; non-protein signaling; PMID 24155668, 14612154
71. SLC17A6+GLS2: listed by CellChatDB v2; Glutamate signalling; non-protein signaling; PMID 24155668, 14612154
72. SLC17A7+GLS: listed by CellChatDB v2; Glutamate signalling; non-protein signaling; PMID 24155668, 14612154
73. SLC17A7+GLS2: listed by CellChatDB v2; Glutamate signalling; non-protein signaling; PMID 24155668, 14612154
74. SLC17A8+GLS: listed by CellChatDB v2; Glutamate signalling; non-protein signaling; PMID 24155668, 14612154
75. SLC17A8+GLS2: listed by CellChatDB v2; Glutamate signalling; non-protein signaling; PMID 24155668, 14612154
76. SLC1A1+GLS: listed by CellChatDB v2; Glutamate signalling; non-protein signaling; PMID 24155668, 14612154
77. SLC1A1+GLS2: listed by CellChatDB v2; Glutamate signalling; non-protein signaling; PMID 24155668, 14612154
78. SLC1A2+GLS: listed by CellChatDB v2; Glutamate signalling; non-protein signaling; PMID 24155668, 14612154
79. SLC1A2+GLS2: listed by CellChatDB v2; Glutamate signalling; non-protein signaling; PMID 24155668, 14612154
80. SLC1A3+GLS: listed by CellChatDB v2; Glutamate signalling; non-protein signaling; PMID 24155668, 14612154
81. SLC1A3+GLS2: listed by CellChatDB v2; Glutamate signalling; non-protein signaling; PMID 24155668, 14612154
82. SLC1A6+GLS: listed by CellChatDB v2; Glutamate signalling; non-protein signaling; PMID 24155668, 14612154
83. SLC1A6+GLS2: listed by CellChatDB v2; Glutamate signalling; non-protein signaling; PMID 24155668, 14612154
84. SLC1A7+GLS: listed by CellChatDB v2; Glutamate signalling; non-protein signaling; PMID 24155668, 14612154
85. SLC1A7+GLS2: listed by CellChatDB v2; Glutamate signalling; non-protein signaling; PMID 24155668, 14612154
86. Sulfate: listed by MetaLinksDB; metabolite binding; score 691
87. TRH (Pro-thyrotropin-releasing hormone): listed by NicheNet v1; predicted
88. UTS2 (Urotensin-2): listed by NicheNet v1; predicted
89. UTS2B (Urotensin-2B): listed by NicheNet v1; predicted
90. XCL1 (Lymphotactin): listed by NicheNet v1; predicted
91. XCL2 (Cytokine SCM-1 beta): listed by NicheNet v1; predicted